Regulon: FMN regulon
Species: Actinobacillus succinogenes 130Z
Database: RegPrecise 3
Biological process: Riboflavin biosynthesis
Effector: Flavin mononucleotide
Regulator family: RF00050
Regulog: FMN - Pasteurellales
Regulator type: RNA regulatory element
Size: 1 genes in 1 operons
Method: comparative genomics reconstruction; positions are relative to the first gene's start codon

Regulated operons:
Operon ribB
  Element: CGCATTCTCAGGGCA... at -203 (score 115.7)
  ribB (Asuc_0488): 3,4-dihydroxy-2-butanone 4-phosphate synthase
